Relations of Homo sapiens SLC5A5 in HumanCyc, through Pathway Commons
Pathway Commons derived these pairs by rule from the database's reactions. Any PMIDs belong to those reactions, and may not test the pair.

SLC5A5 catalyses a step that follows the step catalysed by ATP1A1 [PMID 1372904, 2430951, 2477373, 2490366, 2559024, 2838329 and 28 more]; ATP1A2 [PMID 1372904, 2430951, 2477373, 2490366, 2559024, 2838329 and 28 more]; ATP1A3 [PMID 1372904, 2430951, 2477373, 2490366, 2559024, 2838329 and 28 more]; ATP1A4 [PMID 1372904, 2430951, 2477373, 2490366, 2559024, 2838329 and 28 more]; ATP1B1 [PMID 1372904, 2430951, 2477373, 2490366, 2559024, 2838329 and 28 more]; ATP1B2 [PMID 1372904, 2430951, 2477373, 2490366, 2559024, 2838329 and 28 more]; ATP1B3 [PMID 1372904, 2430951, 2477373, 2490366, 2559024, 2838329 and 28 more]; FXYD2 [PMID 2430951, 2477373, 2559024, 2838329, 8798450, 8806637 and 12 more]; NKAIN1; NKAIN2; NKAIN3; NKAIN4; SLC24A2 [PMID 1372904, 2490366, 7537337, 7789985, 8063771, 8559252 and 14 more]; SLC24A3 [PMID 1372904, 2490366, 7537337, 7789985, 8063771, 8559252 and 14 more]; SLC24A4; SLC24A5; SLC8A1; SLC8A2 [PMID 1372904, 2484986, 2490366, 7537337, 7789985, 8063771 and 10 more].
SLC5A5 catalyses a step that precedes the step catalysed by ATP1A1 [PMID 1372904, 2430951, 2477373, 2490366, 2559024, 2838329 and 25 more]; ATP1A2 [PMID 1372904, 2430951, 2477373, 2490366, 2559024, 2838329 and 25 more]; ATP1A3 [PMID 1372904, 2430951, 2477373, 2490366, 2559024, 2838329 and 25 more]; ATP1A4 [PMID 1372904, 2430951, 2477373, 2490366, 2559024, 2838329 and 25 more]; ATP1B1 [PMID 1372904, 2430951, 2477373, 2490366, 2559024, 2838329 and 25 more]; ATP1B2 [PMID 1372904, 2430951, 2477373, 2490366, 2559024, 2838329 and 25 more]; ATP1B3 [PMID 1372904, 2430951, 2477373, 2490366, 2559024, 2838329 and 25 more]; FXYD2 [PMID 2430951, 2477373, 2559024, 2838329, 8798450, 8806637 and 9 more]; NKAIN1; NKAIN2; NKAIN3; NKAIN4; SLC24A2 [PMID 1372904, 2490366, 7537337, 7789985, 8063771, 8559252 and 14 more]; SLC24A3 [PMID 1372904, 2490366, 7537337, 7789985, 8063771, 8559252 and 14 more]; SLC24A4; SLC24A5 [PMID 8806637, 9171822, 18166528, 23010199, 23364476]; SLC8A1; SLC8A2 [PMID 1372904, 2484986, 2490366, 7537337, 7789985, 8063771 and 10 more]; TPO [PMID 15671536, 15850642, 15941870, 16234306, 25595679].
SLC5A5 controls transport of the chemical iodide [PMID 8559252, 8806637, 9171822, 9341168, 10893432, 11034615 and 3 more]; sodium(1+) [PMID 8806637, 9171822].